Enzyme: 13,14-dehydro-15-oxoprostaglandin 13-reductase
EC 1.3.1.48
Class: Oxidoreductases > Acting on the CH-CH group of donors > With NAD+ or NADP+ as acceptor
Systematic name: 11alpha-hydroxy-9,15-dioxoprostanoate:NAD(P)+ Delta13-oxidoreductase
Also called: 15-oxo-Delta13-prostaglandin reductase; Delta13-15-ketoprostaglandin reductase; 15-ketoprostaglandin Delta13-reductase; prostaglandin Delta13-reductase; prostaglandin 13-reductase; (5Z)-(15S)-11alpha-hydroxy-9,15-dioxoprostanoate:NAD(P)+ Delta13-oxidoreductase; (5Z)-11alpha-hydroxy-9,15-dioxoprost-5-enoate:NAD(P)+ Delta13-oxidoreductase

Reaction
- 11alpha-hydroxy-9,15-dioxoprostanoate + NAD(P)+ = (13E)-11alpha-hydroxy-9,15-dioxoprost-13-enoate + NAD(P)H + H+

Reactions in KEGG
- Leukotriene B4 + NAD+ <=> 12-Keto-leukotriene B4 + H+ + NADH (R03863)
- Leukotriene B4 + NADP+ <=> 12-Keto-leukotriene B4 + H+ + NADPH (R03864)
- (5Z)-11alpha-Hydroxy-9,15-dioxoprostanoate + NAD+ <=> (5Z,13E)-11alpha-Hydroxy-9,15-dioxoprost-5,13-dienoate + NADH + H+ (R04556)
- (5Z)-11alpha-Hydroxy-9,15-dioxoprostanoate + NADP+ <=> (5Z,13E)-11alpha-Hydroxy-9,15-dioxoprost-5,13-dienoate + NADPH + H+ (R04557)
- 11alpha-Hydroxy-9,15-dioxoprostanoate + NAD+ <=> (13E)-11alpha-Hydroxy-9,15-dioxoprost-13-enoate + NADH + H+ (R13041)
- 11alpha-Hydroxy-9,15-dioxoprostanoate + NADP+ <=> (13E)-11alpha-Hydroxy-9,15-dioxoprost-13-enoate + NADPH + H+ (R13042)

Substrates
- 11alpha-hydroxy-9,15-dioxoprostanoate; NAD+; NADP+

Products
- (13E)-11alpha-hydroxy-9,15-dioxoprost-13-enoate; NADH; NADPH; H+

Pathways
- Arachidonic acid metabolism (map00590)

Comment
- Reduces 13,14-dehydro-15-oxoprostaglandins to 13,14-dihydro derivatives. The enzyme from placenta is specific for NAD+.

Orthologs
- prostaglandin reductase 1 (PTGR1, LTB4DH, K13948): human PTGR1
- prostaglandin reductase 2 (PTGR2, ZADH1, K13949): human PTGR2
- prostaglandin reductase 3 (PTGR3, ZADH2, K07119): human PTGR3

History
- EC 1.3.1.48 created 1990, modified 2014

References
- Hansen HS. Purification and assay of 15-ketoprostaglandin delta 13-reductase from bovine lung. Methods Enzymol 86:156-63 (1982) PMID:6290839
- Jarabak J. Isolation and properties of a 15-ketoprostaglandin delta 13-reductase from human placenta. Methods Enzymol 86:163-7 (1982) PMID:7132753
